A compound

Properties:
  Formula: C11H12N2O
  Exact mass: 188.0950
  Mol weight: 188.23

This compound is Antipyrine.
KEGG compound C13244
Also called: Phenazone

Comment:
  Same as: D01776

Cross-references:
  CAS: 60-80-0
  PubChem: 585988
  ChEBI: 31225
